MNXR118478: kaempferol 3-O-sophoroside 7-O-rhamnosyltransferase

Reaction: UDP (MNXM1102128) + H(+) (MNXM1) + kaempferol 3-O-beta-D-glucosyl-(1->2)-beta-D-glucoside-7-O-alpha-L-rhamnoside (MNXM58833) = UDP-beta-L-rhamnose (MNXM1104675) + kaempferol 3-O-beta-D-glucosyl-(1->2)-beta-D-glucoside (MNXM730873)
Mass and charge balanced.
EC numbers: 2.4.1

The same reaction in each source database:
- MetaCyc RXN-14009 (kaempferol 3-O-sophoroside 7-O-rhamnosyltransferase): UDP-beta-L-rhamnose + kaempferol 3-O-beta-D-glucosyl-(1->2)-beta-D-glucoside => kaempferol 3-O-beta-D-glucosyl-(1->2)-beta-D-glucoside-7-O-alpha-L-rhamnoside + UDP
- ModelSEED rxn45652 (kaempferol 3-O-sophoroside 7-O-rhamnosyltransferase): H+ + UDP-L-rhamnose + kaempferol 3-O-beta-D-glucosyl-(1->2)-glucoside = UDP + kaempferol 3-O-rhamnosyl(1->2)glucoside-7-O-rhamnoside
